Caption: Regulatory model of V. cholerae virulence factors. The membrane proteins TcpH/TcpP and ToxS/ToxR receive external environmental stimuli and positively regulate the transcription of toxT gene. The synthesized ToxT acts as a transcription factor and regulates the transcription of downstream virulence factors. The movement of sodium ions through the sodium‐driven flagellum and respiratory chain seems to affect the transcription of toxT. Although not shown in the figure, there is a pathway in which the quorum signal is accepted by the sensor kinases CqsS and LuxQ, and influences the production of virulence factors by a multi‐step signaling cascade through LuxO. The involvement of these very complex genes controls the regulation of the expression of virulence factors such as cholera toxin and TCP. The figure was created based on previous studies (Krukonis et al., ; Ramamurthy et al., ; Zhu et al., )
Paper: Roles of the second messenger c‐di‐GMP in bacteria: Focusing on the topics of flagellar regulation and Vibrio spp. Michio Homma, et al. Genes Cells. 2022 Mar;27(3):157-172. PMC9303241, F4
Pathway figure: The second messenger c‐di‐GMP in bacteria: Focusing on the topics of flagellar regulation and Vibrio spp.
